A KEGG ortholog group

## Diseases
  Bardet-Biedl syndrome (H00418)

## Functional classification
  KEGG Orthology (KO) > Brite Hierarchies > Protein families: signaling and cellular processes > Cilium and associated proteins
  Cilium and associated proteins > Primary cilia and associated proteins > BBSome

The ortholog described above: BBSome-interacting protein 1
KEGG ortholog K19399
Symbol: BBIP1

## Genes in model organisms
  Homo sapiens (human): BBIP1
  Mus musculus (house mouse): Bbip1
  Drosophila melanogaster (fruit fly): BBIP1
  Caenorhabditis elegans (nematode): K07C11.10
  Rattus norvegicus (rat): Bbip1
  Danio rerio (zebrafish): bbip1

## Cross-references
  GO: 0034464

## References
  Loktev AV et al. A BBSome subunit links ciliogenesis, microtubule stability, and acetylation. Dev Cell 15:854-65 (2008) PMID:19081074
